Relations of Homo sapiens PCSK7 in PhosphoSitePlus, through Pathway Commons

PCSK7 has its phosphorylation controlled by FAM20C [PMID 31945259].